Atenolol
Mus musculus, Comparative Toxicogenomics Database, MeSH D001262

Atenolol results in decreased expression of mRNA:
- Grk2 (PMID 9788834)

Atenolol results in decreased expression of protein:
- Grk2 (PMID 9788834)

Interactions in context:
- Atenolol inhibits the reaction [Isoproterenol results in increased expression of CDK1 mRNA] (PMID 9593584)
- Atenolol inhibits the reaction [Carvedilol inhibits the reaction [Lipopolysaccharides results in increased expression of NOS2 protein]] (PMID 19439816)
- Atenolol inhibits the reaction [Carvedilol inhibits the reaction [[Lipopolysaccharides results in increased expression of NOS2 protein] which results in increased abundance of Nitrites]] (PMID 19439816)
- Atenolol inhibits the reaction [Dopamine inhibits the reaction [Lipopolysaccharides results in increased expression of NOS2 protein]] (PMID 19439816)
- Atenolol inhibits the reaction [Dopamine inhibits the reaction [[Lipopolysaccharides results in increased expression of NOS2 protein] which results in increased abundance of Nitrites]] (PMID 19439816)
- Atenolol inhibits the reaction [Epinephrine inhibits the reaction [Lipopolysaccharides results in increased expression of NOS2 protein]] (PMID 19439816)
- Atenolol inhibits the reaction [Epinephrine inhibits the reaction [[Lipopolysaccharides results in increased expression of NOS2 protein] which results in increased abundance of Nitrites]] (PMID 19439816)
- Atenolol inhibits the reaction [Norepinephrine inhibits the reaction [Lipopolysaccharides results in increased expression of NOS2 protein]] (PMID 19439816)
- Atenolol inhibits the reaction [Norepinephrine inhibits the reaction [[Lipopolysaccharides results in increased expression of NOS2 protein] which results in increased abundance of Nitrites]] (PMID 19439816)
- TRPA1 gene mutant form results in decreased susceptibility to Atenolol (PMID 29627347)

Effects on cell and tissue processes:
- Atenolol inhibits the reaction [Acrolein results in decreased regulation of heart rate], in Heart (PMID 29627347)
- Atenolol results in decreased regulation of heart rate, in Heart (PMID 12883320)
- Atenolol results in decreased response to toxic substance, in Heart (PMID 29627347)
- [Atenolol results in decreased response to toxic substance] which results in decreased susceptibility to Acrolein, in Heart (PMID 29627347)
